MNXR168812: reaction in the MetaNetX namespace

Reaction: reduced [NADPH--hemoprotein reductase] (MNXM1090405) + cholesterol (MNXM726122) + O2 (MNXM735438) = oxidized [NADPH--hemoprotein reductase] (MNXM1090406) + (24R)-hydroxycholesterol (MNXM737883) + H2O (WATER)
Not balanced or not checked.
Compounds:
- reduced [NADPH--hemoprotein reductase] (MNXM1090405; rheaG:11964)
- cholesterol (MNXM726122; chebi:16113), C27H46O, charge 0, SMILES CC(C)CCC[C@@H](C)[C@H]1CC[C@H]2[C@@H]3CC=C4C[C@@H](O)CC[C@]4(C)[C@H]3CC[C@]12C
- O2 (MNXM735438; chebi:15379), O2, charge 0, SMILES O=O
- oxidized [NADPH--hemoprotein reductase] (MNXM1090406; rheaG:11965)
- (24R)-hydroxycholesterol (MNXM737883; chebi:50516), C27H46O2, charge 0, SMILES CC(C)[C@H](O)CC[C@@H](C)[C@H]1CC[C@H]2[C@@H]3CC=C4C[C@@H](O)CC[C@]4(C)[C@H]3CC[C@]12C
- H2O (WATER; mnx:WATER), H2O, charge 0, SMILES [H]O[H]

The same reaction in each source database:
- Rhea 46144: cholesterol + reduced [NADPH--hemoprotein reductase] + O2 = (24R)-hydroxycholesterol + oxidized [NADPH--hemoprotein reductase] + H2O + H(+)
